tlr9 (ZFIN:ZDB-GENE-040219-10)
Organism: Danio rerio
Type: Gene Ontology causal activity model

Annotated activities:
- tlr9 acts causally upstream of or within toll-like receptor signaling pathway [direct assay: PMID 24282308]
- tlr9 acts causally upstream of or within antibacterial humoral response [direct assay: PMID 24282308]
Other statements:
- tlr9 (located in endoplasmic reticulum) [direct assay: PMID 24282308]